JAK2: pathway-derived functional interactions
Reactome functional interaction network. Organism: Homo sapiens.

JAK2 acts on [activation, catalysis, inhibition, same complex, same reaction, shared input] IFNG, PTPN6.
JAK2 acts on [activation, catalysis, inhibition, same complex, shared input] PTPN11.
JAK2 acts on [activation, catalysis, same complex, shared input] IRS1, IRS2.
JAK2 acts on [activation, catalysis, same reaction] MAPK3.
JAK2 acts on [activation, catalysis] HRAS, KRAS, MAPK1, NRAS.
JAK2 acts on [activation, inhibition] CDK4, GNAI1.
JAK2 acts on [activation, same complex, same reaction, shared input] BCAR1, IL2RG, LCK.
JAK2 acts on [activation, same complex, shared input] CBL, CRKL, GAB1, PLCG1, RAC1, SOS1, STAT4, STAT6, VAV1.
JAK2 acts on [activation] BCL2, BTK, CALM3, CDC42, MAP2K1, MAP2K2, MAP3K1, MAP3K11, NFKB1, NFKB2, NFKBIA, PTK2, PXN, RAP1A, RELA, RELB, RHOA, STAT2, TEC, VAV2, YBX1.
JAK2 acts on [catalysis, inhibition, same complex, same reaction, shared input] IL6ST.
JAK2 acts on [catalysis, inhibition, same complex, shared input] IL6, IL6R.
JAK2 acts on [catalysis, shared input] RPS27A, UBA52, UBB, UBC, UBE2D1, UBE2D2, UBE2D3.
JAK2 acts on [catalysis] PRMT5.
JAK2 acts on and is acted on by [activation, catalysis] CAMK2A, CAMK2B, CAMK2D, CAMK2G.
JAK2 acts on and is acted on by [activation, same complex, same reaction, shared input] PIK3CA, PIK3R1.
JAK2 acts on and is acted on by [activation, same complex, shared input] GRB2, SHC1.
JAK2 acts on and is acted on by [activation, same complex] CSK.
JAK2 acts on and is acted on by [catalysis, same complex, same reaction, shared input] HCK, LYN, TYK2.
JAK2 acts on and is acted on by [catalysis, same complex, shared input] CSF2, CSF2RA, CSF2RB, CSF3, CSF3R, IFNGR1, IFNGR2, IL3, IL3RA, IL5, IL5RA, JAK1, LEP, LEPR, SYK.
JAK2 acts on and is inhibited (-) by [activation, inhibition, same complex, same reaction, shared input] SOCS1, SOCS3.
JAK2 acts on and is inhibited (-) by [activation, inhibition, same complex, shared input] GHR.
JAK2 acts on and is inhibited (-) by [activation, inhibition] GNAI2, GNAI3, GNAO1, GNAZ, PRKAR1A, PRKAR2A, PRKAR2B, RGS1, SPRY1, SPRY2, SPRY4.
JAK2 inhibits (-) and is acted on by [activation, inhibition, same complex, same reaction, shared input] CD247, CD3D, CD3E, CD3G, TRAV3, TRB.
JAK2 inhibits (-) and is acted on by [activation, inhibition] B2M, CD8A, CD8B, HLA-A.
JAK2 is acted on by [activation, catalysis, inhibition, same complex, shared input] STAT1, STAT3, STAT5A, STAT5B.
JAK2 is acted on by [activation, catalysis, same complex, shared input] PTPN1.
JAK2 is acted on by [activation, catalysis] PRKACA.
JAK2 is acted on by [activation, predicted] MPL.
JAK2 is acted on by [activation, same complex, same reaction, shared input] BCR/ABL FUSION, CAPN1, EPO, EPOR, IL12RB1, IL12RB2, ITGB1, SRC.
JAK2 is acted on by [activation, same complex, shared input] CXCR4, EGF, KIT, KITLG, PRL, PRLR, RAPSN.
JAK2 is acted on by [activation, same complex] AGRN, HEL-S-105, NRG1.
JAK2 is acted on by [activation] ATR, CCNE1, CD28, CD80, EDN1, EDNRA, ERBB2, ERBB3, FCGR3A, FLT4, GNGT1, HER2, IL1B, KDR, LRP8, MUSK, MYLK, NOS2, PDGFB, PDGFRA, PDGFRB, PIK3C2G, PRKACB, PRKACG, PRKCA, PRKCB, PTEN, PTPRC, RELN, S1PR1, THPO, VEGF, VEGFR1.
JAK2 is acted on by [catalysis] PRKCD.
JAK2 is functionally linked, without direction, to [activation, inhibition, same complex, same reaction, shared input] IL12B.
JAK2 is functionally linked, without direction, to [same complex, same reaction, shared input] ACTN1, ACTN3, BASH, BTRC, CD79A, CD79B, CUL1, EBI3, FYN, HLA-DRA, HLA-DRB1, IL12A, IL2, IL2RB, RBX1, SH2B1, SKP1, VCL, YES1.
JAK2 is functionally linked, without direction, to [same complex, same reaction] CHRM1, CHRNA1, DKFZP666O0110, FCER1G, FCERI, NCK1.
JAK2 is functionally linked, without direction, to [same complex, shared input] CLCF1, CNTF, CNTFR, CRLF1, CSH1, CTF1, CUL5, CXCL12, ELOB, ELOC, ERBB4, GAB2, GH1, GH2, GZMA, HBEGF, HES1, IFNA1, IFNAR2, IFNB1, IL10RA, IL11, IL11RA, IL13, IL13RA1, IL22, IL23A, IL23R, IL4R, INPP5D, INPPL1, JAK3, KHDRBS1, LAMA3, LAMA5, LAMC1, LAMC2, LIF, LIFR, LRPPRC, OSM, OSMR, PGR, PIK3CB, PIK3CD, PIK3CG, PIK3R5, PLCG2, PTPN2, RAF1, RAPGEF1, RNF7, SH2B2, SOCS2, SPHK2, YWHAZ.
JAK2 is functionally linked, without direction, to [same complex] ARHGEF6, ARHGEF7, BDNF, DAG1, DMD, ESR1, HDAC1, HEL-S-275, HSPA1B, IL10RB, LMO4, MLC1, NGF, NRG2, NRG3, NTF3, PAK2, PAK3, PAK4, PAK5, PAK6, PELP1, PIR, RB1, SPTAN1, WASF2.
JAK2 is functionally linked, without direction, to [same reaction] BLK, CD2, CD4, CHRNG, FER, FGR, GNB1, GNG2, HLX, IL18, IL18R1, IL18RAP, IL2RA, MAPK14, MTOR, RIPK2, TREX2.
JAK2 is functionally linked, without direction, to [shared input] NOLC1.
JAK2 is inhibited by (-) [inhibition, same complex, same reaction, shared input] IL27, IL27RA.
JAK2 is inhibited by (-) [inhibition, same complex, shared input] CISH, IL4, SH2B3, SOCS5.
JAK2 is inhibited by (-) [inhibition] CAST, CDC25A, SOCS4, SOCS6.